Phenylpropanoid pathway in plants and (B) schematic diagram of unigene structural analysis using multiple unigene sets
Enhancing transcriptome analysis in medicinal plants: multiple unigene sets in Astragalus membranaceus
. Ji-Nam Kang, et al. Front Plant Sci. 2024;15(NA). PMC10879423, F1

(A) Phenylpropanoid pathway in plants and (B) schematic diagram of unigene structural analysis using multiple unigene sets. PAL, phenylalanine ammonia-lyase; C4H, cinnamate 4-hydroxylase; 4CL, 4-coumaroyl-CoA ligase; CHS, chalcone synthase; CHR, chalcon reductase; CHI, chalcone isomerase; IFS, isoflavone synthase; 2HID, 2-hydroxyisoflavanone dehydratase; IOMT, isoflavone O-methyltransferase; F3H, flavonone 3-hydroxylase; FNS, flavone synthase; DFR, dihydroflavonol-4-reductase; FLS, flavonol synthase; ANS, anthocyanidin synthase
